CRTC1 (Homo sapiens): relations recorded in Comparative Toxicogenomics Database
Gene-to-gene relations here were derived automatically, often by joining two papers through a shared chemical. They need not mean that one gene acts on the other.

CRTC1 is affected by Arsenic [PMID 21291286]; CGP 52608 [PMID 28238834]; FR900359 [PMID 37730182]; Nor-9-carboxy-delta9-THC [PMID 30521419]; Selenium [PMID 19244175]; aflatoxin B1 [PMID 30157460]; aristolochic acid A [PMID 33212167]; benzo[a]pyrene [PMID 27901495, 30157460]; benzo[e]pyrene [PMID 30157460]; bisphenol A [PMID 31601247]; butanal [PMID 26079696]; caffeine [PMID 35688186]; crocidolite asbestos [PMID 17331233]; dicrotophos [PMID 28302478]; doxorubicin [PMID 29803840]; methapyrilene [PMID 30157460]; sodium arsenite [PMID 34032870].
CRTC1 is in a complex with RORA.